(11Z)-hexadec-11-enoyl-CoA,reduced acceptor:oxygen 10,13-allylic oxidase (10E,12E-forming)
KEGG reaction R11004

Equation
(11Z)-Hexadec-11-enoyl-CoA + Reduced acceptor + Oxygen <=> (10E,12Z)-Hexadeca-10,12-dienoyl-CoA + Acceptor + 2 H2O

Compounds
* H2O (C00001, H2O)
* Oxygen (C00007, O2)
* Acceptor (C00028)
* Reduced acceptor (C00030)
* (11Z)-Hexadec-11-enoyl-CoA (C20998, C37H64N7O17P3S)
* (10E,12Z)-Hexadeca-10,12-dienoyl-CoA (C20999, C37H62N7O17P3S)

Substrate-product pairs
* (11Z)-Hexadec-11-enoyl-CoA / (10E,12Z)-Hexadeca-10,12-dienoyl-CoA (RC03320)

Enzymes
* (11Z)-hexadec-11-enoyl-CoA conjugase (EC 1.14.19.15)

Cross-references
* RHEA: 46447
